Pathway: 1-deoxy-D-xylulose 5-phosphate biosynthesis
Organism: Burkholderia mallei (strain ATCC 23344)

Class: Metabolic intermediate biosynthesis

Sub-pathway: 1-deoxy-D-xylulose 5-phosphate from D-glyceraldehyde 3-phosphate and pyruvate
Step 1 of 1: 1-deoxy-D-xylulose-5-phosphate synthase, gene dxs (BMAA0330), UniProt Q62DU1, EC 2.2.1.7
  D-glyceraldehyde 3-phosphate + pyruvate + H(+) = 1-deoxy-D-xylulose 5-phosphate + CO2 [RHEA:12605]
  Cofactors: Mg(2+), thiamine diphosphate
  Evidence for the pathway: by sequence model
